Relations of Homo sapiens OVCA2 in Comparative Toxicogenomics Database, through Pathway Commons
Pathway Commons computed the links between genes from records about chemicals. Many just mean that two genes share a chemical or a treatment in the cited papers.

OVCA2 is affected by CGP 52608 [PMID 28238834]; Delta(9)-tetrahydrocannabinol [PMID 29691375]; aristolochic acid A [PMID 33212167]; atrazine [PMID 22378314, 25929836]; copper(II) sulfate [PMID 19549813]; diazinon [PMID 22964155]; doxorubicin [PMID 29803840]; ethylparaben [PMID 37690743]; iron dichloride [PMID 35984750]; ivermectin [PMID 32959892]; valproic acid [PMID 29154799].
OVCA2 is in a complex with RORA.